MNXR100081: GD1c (homo sapiens) exchange

Reaction: GD1c (homo sapiens) (MNXM8639) [side 1] = GD1c (homo sapiens) (MNXM8639) [side 2]
Mass and charge balanced. Transport between compartments.
Compounds:
- GD1c (homo sapiens) (MNXM8639; biggM:gd1c_hs)

The same reaction in each source database:
- BiGG EX_gd1c_hs_e (GD1c (homo sapiens) exchange): GD1c (homo sapiens) [model boundary] = GD1c (homo sapiens) [extracellular]
- BiGG GD1Cte (Gd1c hs transport): GD1c (homo sapiens) [extracellular] = GD1c (homo sapiens) [cytosol]
- BiGG GD1Ctg (Gd1c hs intracellular transport): GD1c (homo sapiens) [Golgi] = GD1c (homo sapiens) [cytosol]
